HSPA12A (Homo sapiens): relations recorded in Comparative Toxicogenomics Database
This database curates links between chemicals and genes. Its gene-to-gene pairs are inferred by rule, often only because both genes are linked to the same chemical, so the cited papers may not show a direct effect.

HSPA12A has its expression controlled by INS [PMID 28628672]; NOG [PMID 27188386]; TGFB1 [PMID 30165855].
HSPA12A has its state changed by AQP7 [PMID 11972053, 32406909]; AQP9 [PMID 11972053, 19341753, 32406909]; AS3MT [PMID 28537708, 32406909]; CTSL [PMID 23968587, 32406909]; GSTO1 [PMID 16930657, 32406909]; PNP [PMID 12928150, 19248796, 32406909]; SLCO1B1 [PMID 16479312, 32406909].
HSPA12A is affected by 17beta-estradiol [PMID 30165855, 31614463]; 2,3,7,8-tetrachlorodibenzodioxine [PMID 20106945, 21632981, 26232522, 26238291]; 3-isobutyl-1-methyl-7H-xanthine [PMID 28628672]; 4,4'-sulfonyldiphenol [PMID 28628672]; 5-aza-2'-deoxycytidine [PMID 23300844]; Aflatoxin B2 alpha [PMID 30157460]; Arsenic [PMID 25304211, 33736254]; FR900359 [PMID 37730182]; N(alpha)-methyl-L-tryptophan [PMID 31054353]; Resveratrol [PMID 23557933]; aflatoxin B1 [PMID 30157460]; all-trans-retinoic acid [PMID 23724009]; arsenite(3-) [PMID 32406909]; benzo[a]pyrene [PMID 20106945, 21632981, 26238291, 30157460, 32234424]; benzo[a]pyrene diol epoxide I [PMID 20382639]; benzo[e]pyrene [PMID 30157460]; beta-naphthoflavone [PMID 32858204]; bisphenol A [PMID 31601247]; bisphenol F [PMID 28628672]; cadmium atom [PMID 35301059]; cisplatin [PMID 23300844, 27392435]; cyclosporin A [PMID 25562108]; dexamethasone [PMID 28628672]; diallyl trisulfide [PMID 34995734]; dorsomorphin [PMID 27188386].
HSPA12A is affected by doxorubicin [PMID 29803840]; entinostat [PMID 26272509, 27188386]; fulvestrant [PMID 31601247]; hexadecanoic acid [PMID 33736254]; indometacin [PMID 28628672]; ivermectin [PMID 32959892]; leflunomide [PMID 28988120]; lithium chloride [PMID 23527032]; methapyrilene [PMID 30157460]; nickel sulfate [PMID 22714537]; p-chloromercuribenzoic acid [PMID 26272509, 27188386]; paracetamol [PMID 29067470, 33387578]; potassium chromate [PMID 22714537]; quercetin [PMID 21632981]; rotenone [PMID 29955902]; silicon dioxide [PMID 25351596]; silver(1+) nitrate [PMID 22831968]; sodium arsenite [PMID 28589171]; trichostatin A [PMID 24935251]; valproic acid [PMID 23179753, 24383497, 24935251, 25979313, 26272509, 27188386 and 2 more]; zoledronic acid [PMID 24714768].
HSPA12A is in a complex with G3BP1.